7-hydroxymitragynine
organism not stated, Comparative Toxicogenomics Database, MeSH C482678

7-hydroxymitragynine results in decreased activity of protein:
- ABCB1 (PMID 24841968)

7-hydroxymitragynine results in increased activity of protein:
- OPRM1 (PMID 35072756)
